Target: COL4A5
Organism: Homo sapiens
Identifier: P29400
Protein name: Collagen alpha-5(IV) chain

Regulation collected from pathway and interaction resources:
1. VWF (von Willebrand factor) acts on COL4A5 [Cellinker; PMID 19286885]
2. E2F4 (Transcription factor E2F4) regulates transcription of COL4A5 [HTRIdb; PMID 17531812]
3. Binding partners, no direction known: FBLN2 [HPRD, SPIKE; PMID 7500359, 16713569]; MATN2 [HPRD, SPIKE; PMID 12180907, 16713569]; RNF10 [HPRD, SPIKE; PMID 16169070]

Intercellular roles and location: cell surface ligand, ecm, extracellular, intracellular, secreted